Plectin S4642 in HeLa cells
Phosphorylation of serine 4642 in the C-terminus of plectin by MNK2 and PKA modulates its interaction with intermediate filaments. Jamal-Eddine Bouameur, et al. J Cell Sci. 2013 Sep 15;126(18):4195-4207. PMC3772390, Fig. 9

Signaling pathways regulating the phosphorylation of plectin S4642 in HeLa cells. EGF, PMA and hyperosmotic shock (sorbitol) stimulate the phosphorylation of plectin S4642 via the ERK1/2 MAPK pathway (dotted arrows indicate indirect activations). EGF effect is independent of PKC. Sorbitol-induced hyperosmotic stress also stimulates plectin S4642 phosphorylation in a PKA-dependent manner. Phosphorylation of plectin S4642 decreases its binding to IFs. Protein Phosphatase 2A (PP2A) directly or indirectly mediates pS4642 dephosphorylation.

Possible Homo sapiens genes, matched automatically to the figure's text: MAPK1, PRKCA, PRKCG, PRKCD, PRKCB, EGF, ATP7A, MAP2K2, MAPK3, PRKCE, PRKCH, PRKAR2A, PRKD3, PRKAR2B, PRKACB, MAP2K1, PRKCI, PRKAR1B, PRKCZ, MKNK2, PRKAR1A, PRKACA, PRKCQ, PRKACG
